Pathway: gluconeogenesis
Organism: Escherichia coli (strain UTI89 / UPEC)

Class: Carbohydrate biosynthesis

Member: Fructose-1,6-bisphosphatase class 1, gene fbp (UTI89_C4836), UniProt Q1R324, EC 3.1.3.11
  beta-D-fructose 1,6-bisphosphate + H2O = beta-D-fructose 6-phosphate + phosphate [RHEA:11064]
  Cofactors: Mg(2+)
  Location: Cytoplasm
  Evidence for the pathway: by sequence model
Member: Glucose-6-phosphate isomerase, gene pgi (UTI89_C4593), UniProt Q1R3R3, EC 5.3.1.9
  alpha-D-glucose 6-phosphate = beta-D-fructose 6-phosphate [RHEA:11816]
  Location: Cytoplasm
  Function: Catalyzes the reversible isomerization of glucose-6-phosphate to fructose-6-phosphate.
  Evidence for the pathway: by sequence model
Member: Triosephosphate isomerase, gene tpiA (UTI89_C4503), UniProt Q1R3Z9, EC 5.3.1.1
  D-glyceraldehyde 3-phosphate = dihydroxyacetone phosphate [RHEA:18585]
  Location: Cytoplasm
  Evidence for the pathway: by sequence model
